Samhd1: innate immunity interactions
Curated in InnateDB. Organism: Mus musculus.

- Stat4 interacts with Samhd1 (transcriptional regulation; Samhd1 dna). chromatin immunoprecipitation array, CD4-positive helper T cell, PMID 19710469